Curated chemical-gene interactions, Comparative Toxicogenomics Database (part 1 of 2)
Organism: Mus musculus

The compound results in increased expression of mRNA:
- Il13, Il2, Il4, Il5, Il6 (PMID 9328138)
- Artn, Gfra3, Ngf (PMID 16914685)
- Asic1, Asic3 (PMID 16769263)
- Gpr65 (PMID 19602228)
- Ifng (PMID 31400342)
- Pdyn (PMID 20068450)
- Ptgs2 (PMID 18262365)

The compound results in increased expression of protein:
- Il1b, Tnf (PMID 31926916)
- Fos (PMID 16769263)
- Mpo (PMID 31400342)
- Ptgs2 (PMID 15131310)

The compound results in decreased expression of mRNA:
- Gpr132 (PMID 19602228)

The compound results in increased secretion of protein:
- Tac1 (PMID 15131310)

Interactions in context:
- [Urethane co-treated with the compound] results in decreased expression of ANXA3 mRNA (PMID 12400877)
- bafilomycin A1 inhibits the reaction [the compound results in increased expression of ASIC1 mRNA] (PMID 16769263)
- Zoledronic Acid inhibits the reaction [the compound results in increased expression of ASIC1 mRNA] (PMID 16769263)
- [Urethane co-treated with the compound] results in increased expression of BAK1 mRNA (PMID 12400877)
- BDKRB2 protein results in increased susceptibility to [Trichloroethylene co-treated with the compound] (PMID 30685357)
- [Urethane co-treated with the compound] results in increased expression of BID mRNA (PMID 12400877)
- [Urethane co-treated with the compound] results in increased expression of BMP4 mRNA (PMID 12400877)
- lonidamine inhibits the reaction [[myelin oligodendrocyte glycoprotein (35-55) co-treated with the compound co-treated with Pertussis Toxin co-treated with betadex] results in increased expression of CASP1 protein] (PMID 36577999)
- [myelin oligodendrocyte glycoprotein (35-55) co-treated with the compound co-treated with Pertussis Toxin co-treated with betadex] results in increased expression of CASP1 protein (PMID 36577999)
- [Urethane co-treated with the compound] results in increased expression of CASP9 mRNA (PMID 12400877)
- the compound inhibits the reaction [Methylnitrosourea results in increased expression of CCL2 protein] (PMID 16822543)
- [Urethane co-treated with the compound] results in increased expression of CCL5 mRNA (PMID 12400877)
- cyanidin inhibits the reaction [[IL17A protein co-treated with the compound] results in increased expression of CCN1 protein] (PMID 32044269)
- [IL17A protein co-treated with the compound] results in increased expression of CCN1 mRNA (PMID 32044269)
- [IL17A protein co-treated with the compound] results in increased expression of CCN1 protein (PMID 32044269)
- IL17RA protein affects the reaction [[IL17A protein co-treated with the compound] results in increased expression of CCN1 protein] (PMID 32044269)
- NSC 74859 inhibits the reaction [[IL17A protein co-treated with the compound] results in increased expression of CCN1 mRNA] (PMID 32044269)
- NSC 74859 inhibits the reaction [[IL17A protein co-treated with the compound] results in increased expression of CCN1 protein] (PMID 32044269)
- [Urethane co-treated with the compound] results in increased expression of CCNB1 mRNA (PMID 12400877)
- 2-(1'H-indole-3'-carbonyl)thiazole-4-carboxylic acid methyl ester affects the reaction [[the compound co-treated with MOG protein modified form] affects the expression of CD86 protein] (PMID 21068375)
- [the compound co-treated with MOG protein modified form] affects the expression of CD86 protein (PMID 21068375)
- Dexamethasone affects the reaction [[the compound co-treated with COL2A1 protein] affects the activity of GSR protein] (PMID 17299831)
- Dexamethasone inhibits the reaction [[the compound co-treated with COL2A1 protein] results in increased expression of IL1B protein] (PMID 17299831)
- Dexamethasone inhibits the reaction [[the compound co-treated with COL2A1 protein] results in increased expression of IL6 protein] (PMID 17299831)
- [the compound co-treated with COL2A1 protein] affects the activity of GSR protein (PMID 17299831)
- [the compound co-treated with COL2A1 protein] results in decreased activity of GSR protein (PMID 17216602)
- [the compound co-treated with COL2A1 protein] results in increased expression of IL1B protein (PMID 17299831)
- [the compound co-treated with COL2A1 protein] results in increased expression of IL6 protein (PMID 17299831)
- Plant Extracts inhibits the reaction [[the compound co-treated with COL2A1 protein] results in decreased activity of GSR protein] (PMID 17216602)
- [Urethane co-treated with the compound] results in increased expression of CREB1 mRNA (PMID 12400877)
- [nickel chloride co-treated with the compound] results in increased expression of CRLF2 protein (PMID 24670797)
- cyanidin inhibits the reaction [[IL17A protein co-treated with the compound] results in increased expression of CSF2 mRNA] (PMID 32044269)
- cyanidin inhibits the reaction [[IL17A protein co-treated with the compound] results in increased expression of CSF2 protein] (PMID 32044269)
- the compound inhibits the reaction [Methylnitrosourea results in increased expression of CSF2 protein] (PMID 16822543)
- the compound inhibits the reaction [Urethane results in decreased expression of CSF2 mRNA] (PMID 12810352)
- [IL17A protein co-treated with the compound] results in increased expression of CSF2 mRNA (PMID 32044269)
- [IL17A protein co-treated with the compound] results in increased expression of CSF2 protein (PMID 32044269)
- IL17RA protein affects the reaction [[IL17A protein co-treated with the compound] results in increased expression of CSF2 protein] (PMID 32044269)
- [MOG protein co-treated with the compound] promotes the reaction [XBP1 protein binds to CSF2 gene] (PMID 30661753)
- NSC 74859 inhibits the reaction [[IL17A protein co-treated with the compound] results in increased expression of CSF2 mRNA] (PMID 32044269)
- NSC 74859 inhibits the reaction [[IL17A protein co-treated with the compound] results in increased expression of CSF2 protein] (PMID 32044269)
- [Urethane co-treated with the compound] results in increased expression of CSF2 mRNA (PMID 12400877)
- [MOG protein co-treated with the compound] promotes the reaction [XBP1 protein binds to DNAJB9 gene] (PMID 30661753)
- [MOG protein co-treated with the compound] promotes the reaction [XBP1 protein binds to EDEM1 gene] (PMID 30661753)
- [MOG protein co-treated with the compound] results in increased expression of EDEM1 mRNA (PMID 30661753)
- the compound inhibits the reaction [Urethane results in decreased expression of EDNRB mRNA] (PMID 12810352)
- [Urethane co-treated with the compound] results in increased expression of EGF mRNA (PMID 12400877)
- [Urethane co-treated with the compound] results in increased expression of EGFR mRNA (PMID 12400877)
- [Urethane co-treated with the compound] results in decreased expression of FADD mRNA (PMID 12400877)
- the compound promotes the reaction [Urethane results in decreased expression of FOLR1 mRNA] (PMID 12810352)
- [Urethane co-treated with the compound] results in increased expression of FOLR1 mRNA (PMID 12400877)
- the compound promotes the reaction [Urethane results in decreased expression of FOLR2 mRNA] (PMID 12810352)
- Zoledronic Acid inhibits the reaction [the compound results in increased expression of FOS protein] (PMID 16769263)
- [TG protein co-treated with incomplete Freund's adjuvant co-treated with the compound] results in increased expression of GFAP mRNA (PMID 30373627)
- [Urethane co-treated with the compound] results in increased expression of GH mRNA (PMID 12400877)
- GLRA3 results in increased susceptibility to the compound (PMID 15131310)
- Febuxostat inhibits the reaction [[myelin oligodendrocyte glycoprotein (35-55) co-treated with the compound] results in decreased expression of GOT2 mRNA] (PMID 29107957)
- Febuxostat inhibits the reaction [[myelin oligodendrocyte glycoprotein (35-55) co-treated with the compound] results in decreased expression of GOT2 protein] (PMID 29107957)
- [myelin oligodendrocyte glycoprotein (35-55) co-treated with the compound] results in decreased expression of GOT2 mRNA (PMID 29107957)
- [myelin oligodendrocyte glycoprotein (35-55) co-treated with the compound] results in decreased expression of GOT2 protein (PMID 29107957)
- lonidamine inhibits the reaction [[myelin oligodendrocyte glycoprotein (35-55) co-treated with the compound co-treated with Pertussis Toxin co-treated with betadex] results in increased expression of GSDMD protein] (PMID 36577999)
- [myelin oligodendrocyte glycoprotein (35-55) co-treated with the compound co-treated with Pertussis Toxin co-treated with betadex] results in increased expression of GSDMD protein (PMID 36577999)
- [TG protein co-treated with incomplete Freund's adjuvant co-treated with the compound] results in increased expression of IBA1 mRNA (PMID 30373627)
- [MBP protein co-treated with the compound] results in increased expression of ICAM1 mRNA (PMID 15159442)
- N-(oxo-5,6-dihydrophenanthridin-2-yl)-N,N-dimethylacetamide hydrochloride inhibits the reaction [[MBP protein co-treated with the compound] results in increased expression of ICAM1 mRNA] (PMID 15159442)
- [TG protein co-treated with incomplete Freund's adjuvant co-treated with the compound] results in increased expression of IDO1 mRNA (PMID 30373627)
- the compound inhibits the reaction [Urethane results in decreased expression of IFNG mRNA] (PMID 12810352)
- [MBP protein co-treated with the compound] results in increased expression of IFNG mRNA (PMID 15159442)
- N-(oxo-5,6-dihydrophenanthridin-2-yl)-N,N-dimethylacetamide hydrochloride inhibits the reaction [[MBP protein co-treated with the compound] results in increased expression of IFNG mRNA] (PMID 15159442)
- Organoselenium Compounds inhibits the reaction [the compound results in increased expression of IFNG mRNA] (PMID 31400342)
- the compound promotes the reaction [Urethane results in increased expression of IGF1 mRNA] (PMID 12810352)
- [Urethane co-treated with the compound] results in increased expression of IGF1 mRNA (PMID 12400877)
- the compound inhibits the reaction [Urethane affects the expression of IGF2 mRNA] (PMID 12810352)
- [Urethane co-treated with the compound] results in increased expression of IGF2 mRNA (PMID 12400877)
- 2-(1'H-indole-3'-carbonyl)thiazole-4-carboxylic acid methyl ester affects the reaction [[the compound co-treated with MOG protein modified form] affects the expression of IL10 protein] (PMID 21068375)
- [the compound co-treated with MOG protein modified form] affects the expression of IL10 protein (PMID 21068375)
- the compound inhibits the reaction [Methylnitrosourea results in decreased expression of IL10 protein] (PMID 16822543)
- the compound inhibits the reaction [Urethane results in decreased expression of IL10 mRNA] (PMID 12810352)
- the compound promotes the reaction [Urethane results in decreased expression of IL12A mRNA] (PMID 12810352)
- the compound promotes the reaction [Urethane results in decreased expression of IL12B mRNA] (PMID 12810352)
- [Urethane co-treated with the compound] results in increased expression of IL15 mRNA (PMID 12400877)
- 2-(1'H-indole-3'-carbonyl)thiazole-4-carboxylic acid methyl ester affects the reaction [[the compound co-treated with MOG protein modified form] affects the expression of IL17A protein] (PMID 21068375)
- cyanidin inhibits the reaction [[IL17A protein co-treated with the compound] results in increased expression of and results in increased phosphorylation of STAT3 protein] (PMID 32044269)
- [cyanidin inhibits the reaction [[IL17A protein co-treated with the compound] results in increased expression of and results in increased phosphorylation of STAT3 protein]] which results in increased expression of PIAS3 protein (PMID 32044269)
- cyanidin inhibits the reaction [[IL17A protein co-treated with the compound] results in increased expression of IL17RA mRNA] (PMID 32044269)
- cyanidin inhibits the reaction [[IL17A protein co-treated with the compound] results in increased expression of IL17RA protein] (PMID 32044269)
- cyanidin inhibits the reaction [[IL17A protein co-treated with the compound] results in increased expression of IL23A mRNA] (PMID 32044269)
- cyanidin inhibits the reaction [[IL17A protein co-treated with the compound] results in increased expression of IL23A protein] (PMID 32044269)
- cyanidin inhibits the reaction [[IL17A protein co-treated with the compound] results in increased expression of PCNA protein] (PMID 32044269)
- cyanidin inhibits the reaction [[IL17A protein co-treated with the compound] results in increased expression of TLR3 protein] (PMID 32044269)
- cyanidin inhibits the reaction [[IL17A protein co-treated with the compound] results in increased phosphorylation of JAK1 protein] (PMID 32044269)
- cyanidin inhibits the reaction [[IL17A protein co-treated with the compound] results in increased phosphorylation of JAK3 protein] (PMID 32044269)
- cyanidin inhibits the reaction [IL17A protein promotes the reaction [the compound results in increased expression of TLR3 protein]] (PMID 32044269)
- [the compound co-treated with MOG protein modified form] affects the expression of IL17A protein (PMID 21068375)
- [IL17A protein co-treated with the compound] results in increased expression of and results in increased phosphorylation of STAT3 protein (PMID 32044269)
- [IL17A protein co-treated with the compound] results in increased expression of IL17RA mRNA (PMID 32044269)
- [IL17A protein co-treated with the compound] results in increased expression of IL17RA protein (PMID 32044269)
- [IL17A protein co-treated with the compound] results in increased expression of IL23A mRNA (PMID 32044269)
- [IL17A protein co-treated with the compound] results in increased expression of IL23A protein (PMID 32044269)
- [IL17A protein co-treated with the compound] results in increased expression of PCNA protein (PMID 32044269)
- [IL17A protein co-treated with the compound] results in increased expression of TLR3 protein (PMID 32044269)
- [IL17A protein co-treated with the compound] results in increased phosphorylation of JAK1 protein (PMID 32044269)
- [IL17A protein co-treated with the compound] results in increased phosphorylation of JAK3 protein (PMID 32044269)
- IL17A protein promotes the reaction [the compound results in increased expression of TLR3 protein] (PMID 32044269)
- IL17RA protein affects the reaction [[IL17A protein co-treated with the compound] results in increased expression of IL23A protein] (PMID 32044269)
- IL17RA protein affects the reaction [IL17A protein promotes the reaction [the compound results in increased expression of TLR3 protein]] (PMID 32044269)
- NSC 74859 inhibits the reaction [[IL17A protein co-treated with the compound] results in increased expression of and results in increased phosphorylation of STAT3 protein] (PMID 32044269)
- NSC 74859 inhibits the reaction [[IL17A protein co-treated with the compound] results in increased expression of IL17RA mRNA] (PMID 32044269)
- NSC 74859 inhibits the reaction [[IL17A protein co-treated with the compound] results in increased expression of IL17RA protein] (PMID 32044269)
- NSC 74859 inhibits the reaction [[IL17A protein co-treated with the compound] results in increased expression of IL23A mRNA] (PMID 32044269)
- NSC 74859 inhibits the reaction [[IL17A protein co-treated with the compound] results in increased expression of TLR3 protein] (PMID 32044269)
- NSC 74859 inhibits the reaction [IL17A protein promotes the reaction [the compound results in increased expression of TLR3 protein]] (PMID 32044269)
- lonidamine inhibits the reaction [[myelin oligodendrocyte glycoprotein (35-55) co-treated with the compound co-treated with Pertussis Toxin co-treated with betadex] results in increased expression of IL18 protein] (PMID 36577999)
- [myelin oligodendrocyte glycoprotein (35-55) co-treated with the compound co-treated with Pertussis Toxin co-treated with betadex] results in increased expression of IL18 protein (PMID 36577999)
- 2-(1'H-indole-3'-carbonyl)thiazole-4-carboxylic acid methyl ester affects the reaction [[the compound co-treated with MOG protein modified form] affects the expression of IL1B protein] (PMID 21068375)
- Diclofenac inhibits the reaction [the compound results in increased expression of IL1B protein] (PMID 31926916)
- [the compound co-treated with MOG protein modified form] affects the expression of IL1B protein (PMID 21068375)
- lonidamine inhibits the reaction [[myelin oligodendrocyte glycoprotein (35-55) co-treated with the compound co-treated with Pertussis Toxin co-treated with betadex] results in increased expression of IL1B protein] (PMID 36577999)
- m-trifluoromethyl-diphenyl diselenide inhibits the reaction [the compound results in increased expression of IL1B protein] (PMID 31926916)
- [myelin oligodendrocyte glycoprotein (35-55) co-treated with the compound co-treated with Pertussis Toxin co-treated with betadex] results in increased expression of IL1B protein (PMID 36577999)
- [TG protein co-treated with incomplete Freund's adjuvant co-treated with the compound] results in increased expression of IL1B mRNA (PMID 30373627)
- the compound inhibits the reaction [Methylnitrosourea results in increased expression of IL2 protein] (PMID 16822543)
- the compound inhibits the reaction [Urethane results in increased expression of IL2 mRNA] (PMID 12810352)
- [Urethane co-treated with the compound] results in increased expression of IL2 mRNA (PMID 12400877)
- 2-(1'H-indole-3'-carbonyl)thiazole-4-carboxylic acid methyl ester affects the reaction [[the compound co-treated with MOG protein modified form] affects the expression of IL23A protein] (PMID 21068375)
- [the compound co-treated with MOG protein modified form] affects the expression of IL23A protein (PMID 21068375)
- the compound inhibits the reaction [Methylnitrosourea results in increased expression of IL4 protein] (PMID 16822543)
- the compound inhibits the reaction [Urethane results in decreased expression of IL4 mRNA] (PMID 12810352)
- 2-(1'H-indole-3'-carbonyl)thiazole-4-carboxylic acid methyl ester affects the reaction [[the compound co-treated with MOG protein modified form] affects the expression of IL6 protein] (PMID 21068375)
- [the compound co-treated with MOG protein modified form] affects the expression of IL6 protein (PMID 21068375)
- [Urethane co-treated with the compound] results in increased expression of INHA mRNA (PMID 12400877)
- [Urethane co-treated with the compound] results in decreased expression of ITGA1 mRNA (PMID 12400877)
- 2-(1'H-indole-3'-carbonyl)thiazole-4-carboxylic acid methyl ester affects the reaction [[the compound co-treated with MOG protein modified form] affects the expression of ITGAE protein] (PMID 21068375)
- [the compound co-treated with MOG protein modified form] affects the expression of ITGAE protein (PMID 21068375)
- [Urethane co-treated with the compound] results in increased expression of JAK2 mRNA (PMID 12400877)
- KNG1 protein modified form results in increased susceptibility to [Trichloroethylene co-treated with the compound] (PMID 30685357)
- the compound inhibits the reaction [Methylnitrosourea results in increased expression of LEP protein] (PMID 16822543)
- [incomplete Freund's adjuvant co-treated with the compound co-treated with nickel chloride] results in increased expression of MAP2K6 mRNA (PMID 21544193)
- [incomplete Freund's adjuvant co-treated with the compound co-treated with nickel chloride] results in increased phosphorylation of MAP2K6 protein (PMID 21544193)
- [Urethane co-treated with the compound] results in increased expression of MAP3K1 mRNA (PMID 12400877)
- [Urethane co-treated with the compound] results in increased expression of MAPK1 mRNA (PMID 12400877)
- [MBP protein co-treated with the compound] results in increased expression of NOS2 mRNA (PMID 15159442)
- [MBP protein co-treated with the compound] results in increased expression of TNF mRNA (PMID 15159442)
- N-(oxo-5,6-dihydrophenanthridin-2-yl)-N,N-dimethylacetamide hydrochloride inhibits the reaction [[MBP protein co-treated with the compound] results in increased expression of NOS2 mRNA] (PMID 15159442)
- N-(oxo-5,6-dihydrophenanthridin-2-yl)-N,N-dimethylacetamide hydrochloride inhibits the reaction [[MBP protein co-treated with the compound] results in increased expression of TNF mRNA] (PMID 15159442)
- [Urethane co-treated with the compound] results in increased expression of MDM2 mRNA (PMID 12400877)
- [Urethane co-treated with the compound] results in decreased expression of MMP9 mRNA (PMID 12400877)
- 2-(1'H-indole-3'-carbonyl)thiazole-4-carboxylic acid methyl ester affects the reaction [[the compound co-treated with MOG protein modified form] affects the expression of SPP1 protein] (PMID 21068375)
- 2-(1'H-indole-3'-carbonyl)thiazole-4-carboxylic acid methyl ester affects the reaction [[the compound co-treated with MOG protein modified form] affects the expression of TGFB1 protein] (PMID 21068375)
- [the compound co-treated with MOG protein modified form] affects the expression of SPP1 protein (PMID 21068375)
- [the compound co-treated with MOG protein modified form] affects the expression of TGFB1 protein (PMID 21068375)
- [MOG protein co-treated with the compound] promotes the reaction [XBP1 protein binds to NOS2 promoter] (PMID 30661753)
- [MOG protein co-treated with the compound] results in increased expression of NOS2 mRNA (PMID 30661753)
- Diclofenac inhibits the reaction [the compound results in increased expression of MPO protein] (PMID 31926916)
- m-trifluoromethyl-diphenyl diselenide inhibits the reaction [the compound results in increased expression of MPO protein] (PMID 31926916)
- [Urethane co-treated with the compound] results in increased expression of NOS3 mRNA (PMID 12400877)
- PDYN protein affects the susceptibility to the compound (PMID 20068450)
- [Urethane co-treated with the compound] results in increased expression of PIAS1 mRNA (PMID 12400877)
- [Urethane co-treated with the compound] results in decreased expression of PRF1 mRNA (PMID 12400877)
- PROKR1 protein results in increased susceptibility to the compound (PMID 16793879)
- [Urethane co-treated with the compound] results in increased expression of PTGER1 mRNA (PMID 12400877)
- Diclofenac inhibits the reaction [the compound results in increased expression of PTGS2 protein] (PMID 31926916)
- m-trifluoromethyl-diphenyl diselenide inhibits the reaction [the compound results in increased expression of PTGS2 protein] (PMID 31926916)
- Organoselenium Compounds inhibits the reaction [the compound results in increased expression of PTGS2 mRNA] (PMID 31400342)

Compound: Freund's Adjuvant (MeSH D005620)
